Reaction: O2 + ent-Sandaracopimaradiene <-> H2O + ent-Sandaracopimaradien-3beta-ol (SABIO-RK)
MetaNetX Reaction: MNXR172674

Also curated for: Oryza sativa EC 1.14.14.70 ent-sandaracopimaradiene 3-hydroxylase (PMID 22247270).